Receptor: Npsr1
Organism: Mus musculus
Protein name: Neuropeptide S receptor

Ligands in cell-cell communication lists:
- Nps (Neuropeptide S): listed by Baccin 2020, Cain 2020, CellChatDB v2, CellTalkDB, ConnectomeDB2025, LIANA mouse consensus, NicheNet v1, OmniPath ligrecextra, Skelly 2018; NPS signalling; secreted signaling; inferred from the human pair; stimulation; secreted ligand; curators' verdict: not expressed; PMID 19732772, 15312648
- Adcyap1 (Pituitary adenylate cyclase-activating polypeptide): listed by NicheNet v1; predicted
- Adm (Pro-adrenomedullin): listed by NicheNet v1; predicted
- Adm2 (Protein ADM2): listed by NicheNet v1; predicted
- Agt (Angiotensinogen): listed by NicheNet v1; predicted
- Anxa1 (Annexin A1): listed by NicheNet v1; predicted
- App (Amyloid-beta precursor protein): listed by NicheNet v1; predicted
- Avp (Vasopressin-neurophysin 2-copeptin): listed by NicheNet v1; predicted
- Calca (Calcitonin gene-related peptide 1): listed by NicheNet v1; predicted
- Calcb (Calcitonin gene-related peptide 2): listed by NicheNet v1; predicted
- Cck (Cholecystokinin): listed by NicheNet v1; predicted
- Cga (Glycoprotein hormones alpha chain): listed by NicheNet v1; predicted
- Crh (Corticotropin-releasing hormone): listed by NicheNet v1; predicted
- Edn1 (Endothelin-1): listed by NicheNet v1; predicted
- Edn2 (Endothelin-2): listed by NicheNet v1; predicted
- Edn3 (Endothelin-3): listed by NicheNet v1; predicted
- F2 (Prothrombin): listed by NicheNet v1; predicted
- Fshb (Follitropin subunit beta): listed by NicheNet v1; predicted
- Gast (Gastrin): listed by NicheNet v1; predicted
- Gcg (Pro-glucagon): listed by NicheNet v1; predicted
- Ghrh (Somatoliberin): listed by NicheNet v1; predicted
- Ghrl (Appetite-regulating hormone): listed by NicheNet v1; predicted
- Gip (Gastric inhibitory polypeptide): listed by NicheNet v1; predicted
- Gnrh1 (Progonadoliberin-1): listed by NicheNet v1; predicted
- Grp (Gastrin-releasing peptide): listed by NicheNet v1; predicted
- Hcrt (Hypocretin neuropeptide precursor): listed by NicheNet v1; predicted
- Iapp (Islet amyloid polypeptide): listed by NicheNet v1; predicted
- Insl3 (Insulin-like 3): listed by NicheNet v1; predicted
- Kiss1 (Metastasis-suppressor KiSS-1): listed by NicheNet v1; predicted
- Kng1 (Kininogen-1): listed by NicheNet v1; predicted
- Lhb (Lutropin subunit beta): listed by NicheNet v1; predicted
- Nmb (Neuromedin-B): listed by NicheNet v1; predicted
- Nms (Neuromedin-S): listed by NicheNet v1; predicted
- Nmu (Neuromedin-U): listed by NicheNet v1; predicted
- Npff (Pro-FMRFamide-related neuropeptide FF): listed by NicheNet v1; predicted
- Nts (Neurotensin/neuromedin N): listed by NicheNet v1; predicted
- Oxt (Oxytocin-neurophysin 1): listed by NicheNet v1; predicted
- Pmch (Pro-MCH): listed by NicheNet v1; predicted
- Pomc (Pro-opiomelanocortin): listed by NicheNet v1; predicted
- Prok1 (Prokineticin-1): listed by NicheNet v1; predicted
- Prok2 (Prokineticin-2): listed by NicheNet v1; predicted
- Pth (Parathyroid hormone): listed by NicheNet v1; predicted
- Pth2 (Tuberoinfundibular peptide of 39 residues): listed by NicheNet v1; predicted
- Pthlh (Parathyroid hormone-related protein): listed by NicheNet v1; predicted
- Qrfp (Orexigenic neuropeptide QRFP): listed by NicheNet v1; predicted
- Rln1 (Prorelaxin 1): listed by NicheNet v1; predicted
- Rln3 (Relaxin-3): listed by NicheNet v1; predicted
- Saa1 (Serum amyloid A-1 protein): listed by NicheNet v1; predicted
- Sct (Secretin): listed by NicheNet v1; predicted
- Tac1 (Protachykinin-1): listed by NicheNet v1; predicted
- Tac2: listed by NicheNet v1; predicted
- Trh (Pro-thyrotropin-releasing hormone): listed by NicheNet v1; predicted
- Tshb (Thyrotropin subunit beta): listed by NicheNet v1; predicted
- Uts2 (Urotensin-2): listed by NicheNet v1; predicted
- Uts2b (Urotensin-2B): listed by NicheNet v1; predicted
- Vip (VIP peptides): listed by NicheNet v1; predicted
- Xcl1 (Lymphotactin): listed by NicheNet v1; predicted